Relations of Homo sapiens MSR1 in Comparative Toxicogenomics Database, through Pathway Commons
Pathway Commons computed the links between genes from records about chemicals. Many just mean that two genes share a chemical or a treatment in the cited papers.

MSR1 catalyses a step that follows the step catalysed by ABCA1 [PMID 20372816]; ABCG1 [PMID 20372816]; APOA1 [PMID 12531903, 20056921, 20372816]; CYP27A1 [PMID 12117727, 12531903, 20372816]; NPC1 [PMID 16174794, 20372816].
MSR1 catalyses a step that precedes the step catalysed by CES1 [PMID 8049197, 11015575, 12773168, 20372816]; CYP11A1 [PMID 10888668, 11226075, 16054388, 16199348, 19900470, 20372816]; CYP27A1 [PMID 8078928, 8443234, 8496670, 9215552, 9660774, 11408283 and 8 more]; CYP3A4 [PMID 20372816]; CYP46A1 [PMID 14640697, 19286353, 20372816]; CYP7A1 [PMID 1175606, 7925343, 11013305, 12700418, 15696852, 20372816]; FGFR4 [PMID 15750181, 20372816]; LCAT [PMID 4847537, 20372816]; TMEM97 [PMID 18070364, 20372816].
MSR1 changes the state of CASP3 [PMID 20372816, 28275691, 35385781]; CLEC4E [PMID 20372816, 26296894]; NR1I3 [PMID 16051528, 20372816]; PPARA [PMID 11779144, 20372816]; PTK2 [PMID 20372816, 35385781]; RXRA [PMID 11779144, 20372816]; SREBF1 [PMID 20372816, 27324795]; SREBF2 [PMID 20372816, 27324795]; VDR [PMID 16051528, 20372816].
MSR1 is affected by 2,2',4,4'-Tetrabromodiphenyl ether [PMID 23146750]; 2,3,7,8-tetrachlorodibenzodioxine [PMID 21296121]; 3,3',4,4',5-pentachlorobiphenyl [PMID 23146750]; 5-aza-2'-deoxycytidine [PMID 21095227]; Arsenic Trioxide [PMID 20458559, 21315065]; Calcimycin [PMID 10837497]; Resveratrol [PMID 16901463, 17938187, 20372816]; Rosiglitazone [PMID 15183127]; TEMPO [PMID 9614211]; Thioctic Acid [PMID 21315065]; apocynin [PMID 9614211]; aristolochic acid A [PMID 33212167]; atorvastatin [PMID 15183127]; benzo[a]pyrene [PMID 27901495, 32234424]; bisdemethoxycurcumin [PMID 23386263]; bisphenol A [PMID 31601247]; calcitriol [PMID 26485663]; carmustine [PMID 15980968]; curcumin [PMID 23386263]; cycloheximide [PMID 9614211]; demethoxycurcumin [PMID 23386263]; desferrioxamine B [PMID 9614211]; dioxygen [PMID 26516004]; ethyl methanesulfonate [PMID 23649840]; formaldehyde [PMID 23649840].
MSR1 is affected by hydrogen peroxide [PMID 10837497]; hydroxyl [PMID 9614211]; lipopolysaccharide [PMID 28070326]; methyl methanesulfonate [PMID 23649840]; paracetamol [PMID 29067470]; phorbol 13-acetate 12-myristate [PMID 9614211, 16484594, 21315065, 23386263, 24746987]; rotenone [PMID 9614211]; sirolimus [PMID 17016853]; sodium arsenite [PMID 28589171]; sodium benzoate [PMID 9614211]; tamibarotene [PMID 16484594]; valproic acid [PMID 29154799]; zinc oxide [PMID 24746987].